AMP biosynthesis via de novo pathway in Methylibium petroleiphilum (strain ATCC BAA-1232 / LMG 22953 / PM1)

Class: Purine metabolism

Sub-pathway: AMP from IMP
Step 1 of 2: Adenylosuccinate synthetase, gene purA (Mpe_A1985), UniProt A2SHA4, EC 6.3.4.4
  IMP + L-aspartate + GTP = N(6)-(1,2-dicarboxyethyl)-AMP + GDP + phosphate + 2 H(+) [RHEA:15753]
  Cofactors: Mg(2+)
  Location: Cytoplasm
  Function: Plays an important role in the de novo pathway of purine nucleotide biosynthesis. Catalyzes the first committed step in the biosynthesis of AMP from IMP.
  Evidence for the pathway: by sequence model
